RHEA:50372: an N-acylsphingoid base 1-phosphate(in) = an N-acylsphingoid base 1-phosphate(out)

Left side:
- an N-acylsphingoid base 1-phosphate [ceramide 1-phosphate(2−)] (inside): CHEBI:84404; formula C4H6NO6PR2, charge -2; SMILES [1*][C@@H](O)[C@H](COP(=O)([O-])[O-])NC([2*])=O
Right side:
- an N-acylsphingoid base 1-phosphate [ceramide 1-phosphate(2−)] (outside): CHEBI:84404; formula C4H6NO6PR2, charge -2; SMILES [1*][C@@H](O)[C@H](COP(=O)([O-])[O-])NC([2*])=O
Reaction SMILES (left to right): [1*][C@@H](O)[C@H](COP(=O)([O-])[O-])NC([2*])=O>>[1*][C@@H](O)[C@H](COP(=O)([O-])[O-])NC([2*])=O
Status: approved, transport across a membrane, chemically balanced.
General form of 1 reaction(s):
- an N-acylsphing-4-enine 1-phosphate(in) = an N-acylsphing-4-enine 1-phosphate(out) (RHEA:38955)

Literature: PMID:23863933
